Propofol
Rattus norvegicus, Comparative Toxicogenomics Database, MeSH D015742

Propofol results in decreased expression of protein:
- Bcl2, Casp3, Pea15, Rps6ka3 (PMID 31257496)
- Apaf1 (PMID 21468576)
- Arc (PMID 18946287)
- Bcl2l1 (PMID 26254736)
- Edn1 (PMID 17470888)
- Slc7a11 (PMID 28663055)
- Trpc6 (PMID 36640868)

Propofol results in increased expression of mRNA:
- Mir1224, Mir27b, Mir3473, Mir378, Mir6215, Mir665, Mir99a (PMID 26254736)
- Fos, Jun (PMID 10781476)
- Bcl2 (PMID 19703415)

Propofol results in increased expression of protein:
- Cat, Hmox1, Sod2 (PMID 21468576)
- Bax (PMID 31257496)
- Bcl2 (PMID 19703415)
- Cdk5r1 (PMID 31187143)
- Dlg4 (PMID 38599287)
- Fos (PMID 17136530)
- Gria2 (PMID 28663055)

Propofol results in decreased expression of mRNA:
- Bcl2l1, Mir146a, Mir146b, Mir155, Mir221, Mir222 (PMID 26254736)
- Pea15 (PMID 31257496)

Propofol results in decreased phosphorylation of protein:
- Creb1, Mapk1, Mapk3 (PMID 31257496)
- Pln, Ryr2 (PMID 27495954)

Propofol results in increased phosphorylation of protein:
- Akt1, Stat3 (PMID 24810525)
- Dpysl2 (PMID 31187143)

Propofol results in decreased expression of:
- Bax, Casp3 (PMID 23353162)

Propofol results in increased expression of:
- Bcl2 (PMID 23353162)

Propofol results in increased cleavage of protein:
- Casp3 (PMID 31257496)

Propofol results in increased expression of protein modified form:
- Casp3 (PMID 26254736)

Propofol results in decreased cleavage of protein:
- Casp9 (PMID 21468576)

Propofol affects the localization of protein:
- Stx1a (PMID 29320738)

Interactions in context:
- HMOX1 protein affects the reaction [Propofol inhibits the reaction [Glucose results in increased expression of ACTA1 mRNA]] (PMID 24810525)
- Propofol inhibits the reaction [Glucose results in increased expression of ACTA1 mRNA] (PMID 24810525)
- STAT3 protein affects the reaction [Propofol inhibits the reaction [Glucose results in increased expression of ACTA1 mRNA]] (PMID 24810525)
- Propofol promotes the reaction [Streptozocin results in decreased phosphorylation of AKT1 protein] (PMID 24810525)
- Propofol inhibits the reaction [Doxorubicin results in increased expression of APAF1 protein] (PMID 22015447)
- Bicuculline inhibits the reaction [Propofol results in decreased expression of ARC protein] (PMID 18946287)
- NUFIP1 protein affects the reaction [Propofol results in increased expression of BAX protein] (PMID 38599287)
- PEA15 protein inhibits the reaction [Propofol results in increased expression of BAX protein] (PMID 31257496)
- Propofol inhibits the reaction [Doxorubicin results in increased expression of BAX protein] (PMID 22015447)
- [Resveratrol co-treated with Propofol] results in decreased expression of BAX (PMID 23353162)
- NUFIP1 protein affects the reaction [Propofol results in decreased expression of BCL2 protein] (PMID 38599287)
- PEA15 protein inhibits the reaction [Propofol results in decreased expression of BCL2 protein] (PMID 31257496)
- Propofol inhibits the reaction [Doxorubicin results in decreased expression of BCL2 protein] (PMID 22015447)
- Propofol inhibits the reaction [Streptozocin results in decreased expression of BCL2 protein] (PMID 24810525)
- [Resveratrol co-treated with Propofol] results in increased expression of BCL2 (PMID 23353162)
- Wortmannin inhibits the reaction [Propofol results in increased expression of BCL2 protein] (PMID 19703415)
- CACNA1I protein affects the susceptibility to Propofol (PMID 15644869)
- 1-(2-(3-(4-methoxyphenyl)propoxy)-4-methoxyphenylethyl)-1H-imidazole promotes the reaction [Propofol results in increased cleavage of CASP3 protein] (PMID 36640868)
- calpeptin inhibits the reaction [Propofol results in increased cleavage of CASP3 protein] (PMID 36640868)
- HMOX1 protein affects the reaction [Propofol inhibits the reaction [Glucose results in increased cleavage of CASP3 protein]] (PMID 24810525)
- hyperforin inhibits the reaction [Propofol results in increased cleavage of CASP3 protein] (PMID 36640868)
- NUFIP1 protein inhibits the reaction [Propofol results in increased cleavage of CASP3 protein] (PMID 38599287)
- PEA15 protein inhibits the reaction [Propofol results in decreased expression of CASP3 protein] (PMID 31257496)
- PEA15 protein inhibits the reaction [Propofol results in increased cleavage of CASP3 protein] (PMID 31257496)
- Propofol inhibits the reaction [Doxorubicin results in increased activity of CASP3 protein] (PMID 22015447)
- Propofol inhibits the reaction [Glucose results in increased cleavage of CASP3 protein] (PMID 24810525)
- Propofol inhibits the reaction [Hydrogen Peroxide results in increased activity of CASP3 protein] (PMID 17640472)
- Propofol inhibits the reaction [Streptozocin results in increased cleavage of CASP3 protein] (PMID 24810525)
- [Resveratrol co-treated with Propofol] results in decreased expression of CASP3 (PMID 23353162)
- STAT3 protein affects the reaction [Propofol inhibits the reaction [Glucose results in increased cleavage of CASP3 protein]] (PMID 24810525)
- Dexmedetomidine inhibits the reaction [Propofol results in increased expression of CDK5R1 protein] (PMID 31187143)
- Propofol inhibits the reaction [Acetylcholine results in increased activity of CHRM1 protein] (PMID 14534362)
- Propofol inhibits the reaction [Scopolamine Derivatives results in increased activity of CHRM1 protein] (PMID 14534362)
- PEA15 protein inhibits the reaction [Propofol results in decreased phosphorylation of CREB1 protein] (PMID 31257496)
- NUFIP1 protein affects the reaction [Propofol results in increased expression of DLG4 protein] (PMID 38599287)
- Dexmedetomidine inhibits the reaction [Propofol results in increased phosphorylation of DPYSL2 protein] (PMID 31187143)
- Lidocaine inhibits the reaction [Propofol results in increased expression of FOS protein] (PMID 17136530)
- Propofol promotes the reaction [gamma-Aminobutyric Acid results in increased activity of [GABRA1 protein binds to GABRB2 protein binds to GABRG2 protein]] (PMID 12939268)
- Propofol results in increased activity of [GABRA1 protein binds to GABRB2 protein binds to GABRG2 protein] (PMID 12939268)
- Propofol results in increased activity of [GABRG2 binds to GABRA1 binds to GABRB2] (PMID 11399263)
- GABRB2 protein affects the susceptibility to Propofol (PMID 12939268)
- GABRE protein results in decreased susceptibility to Propofol (PMID 9039914)
- alpha-Amino-3-hydroxy-5-methyl-4-isoxazolepropionic Acid inhibits the reaction [Propofol results in increased expression of GRIA2 protein] (PMID 28663055)
- Dexmedetomidine inhibits the reaction [Propofol results in decreased phosphorylation of and results in increased activity of GSK3B protein] (PMID 31187143)
- Propofol results in decreased phosphorylation of and results in increased activity of GSK3B protein (PMID 31187143)
- HMOX1 protein affects the reaction [Propofol inhibits the reaction [Glucose results in decreased phosphorylation of STAT3 protein]] (PMID 24810525)
- HMOX1 protein affects the reaction [Propofol inhibits the reaction [Glucose results in increased expression of NPPA mRNA]] (PMID 24810525)
- Propofol inhibits the reaction [Glucose results in decreased activity of HMOX1 protein] (PMID 24810525)
- Propofol inhibits the reaction [Streptozocin results in decreased activity of HMOX1 protein] (PMID 24810525)
- Propofol promotes the reaction [Glucose results in increased expression of HMOX1 protein] (PMID 24810525)
- zinc protoporphyrin inhibits the reaction [Propofol inhibits the reaction [Glucose results in decreased activity of HMOX1 protein]] (PMID 24810525)
- zinc protoporphyrin inhibits the reaction [Propofol promotes the reaction [Glucose results in increased expression of HMOX1 protein]] (PMID 24810525)
- PEA15 protein inhibits the reaction [Propofol results in decreased phosphorylation of MAPK1 protein] (PMID 31257496)
- PEA15 protein inhibits the reaction [Propofol results in decreased phosphorylation of MAPK3 protein] (PMID 31257496)
- Propofol inhibits the reaction [Halothane results in increased phosphorylation of NFKBIA protein] (PMID 16965849)
- Bicuculline inhibits the reaction [Propofol inhibits the reaction [Vincristine results in decreased susceptibility to NGF protein]] (PMID 11991087)
- Propofol inhibits the reaction [Vincristine results in decreased susceptibility to NGF protein] (PMID 11991087)
- Propofol inhibits the reaction [Halothane results in increased expression of NOS2 protein] (PMID 16965849)
- Propofol inhibits the reaction [Glucose results in increased expression of NPPA mRNA] (PMID 24810525)
- STAT3 protein affects the reaction [Propofol inhibits the reaction [Glucose results in increased expression of NPPA mRNA]] (PMID 24810525)
- Propofol inhibits the reaction [Potassium results in increased secretion of NPY protein] (PMID 29320738)
- PEA15 protein inhibits the reaction [Propofol results in decreased expression of RPS6KA3 protein] (PMID 31257496)
- Propofol inhibits the reaction [Doxorubicin results in increased cleavage of PRKCD protein] (PMID 22015447)
- [Tetradecanoylphorbol Acetate co-treated with Propofol] inhibits the reaction [tert-Butylhydroperoxide results in decreased activity of SLC1A1 protein] (PMID 17382927)
- alpha-Amino-3-hydroxy-5-methyl-4-isoxazolepropionic Acid inhibits the reaction [Propofol results in decreased expression of SLC7A11 protein] (PMID 28663055)
- SNAP25 protein affects the reaction [Propofol affects the localization of STX1A protein] (PMID 29320738)
- Propofol inhibits the reaction [Doxorubicin results in decreased expression of SOD1 protein] (PMID 22015447)
- Propofol inhibits the reaction [Doxorubicin results in decreased expression of SOD2 protein] (PMID 22015447)
- Propofol inhibits the reaction [Glucose results in decreased phosphorylation of STAT3 protein] (PMID 24810525)
- Propofol promotes the reaction [Streptozocin results in decreased phosphorylation of STAT3 protein] (PMID 24810525)
- zinc protoporphyrin inhibits the reaction [Propofol inhibits the reaction [Glucose results in decreased phosphorylation of STAT3 protein]] (PMID 24810525)
- Propofol inhibits the reaction [barium chloride affects the localization of STX1A protein] (PMID 29320738)
- STX1A protein modified form inhibits the reaction [Propofol affects the localization of STX1A protein] (PMID 29320738)
- STX1A protein modified form inhibits the reaction [Propofol inhibits the reaction [barium chloride affects the localization of STX1A protein]] (PMID 29320738)
- Propofol inhibits the reaction [Doxorubicin results in increased expression of TP53 protein] (PMID 22015447)
- 1-(2-(3-(4-methoxyphenyl)propoxy)-4-methoxyphenylethyl)-1H-imidazole promotes the reaction [Propofol results in decreased expression of TRPC6 protein] (PMID 36640868)
- hyperforin inhibits the reaction [Propofol results in decreased expression of TRPC6 protein] (PMID 36640868)
- UGT1A7 protein results in increased glucuronidation of Propofol (PMID 15502008)

Effects on cell and tissue processes:
- Propofol results in decreased activation of protein kinase A activity, in Heart (PMID 27495954)
- Bicuculline inhibits the reaction [Propofol inhibits the reaction [Kainic Acid results in increased apoptotic chromosome condensation]], in Spinal Cord, Cells, Cultured (PMID 26947011)
- Propofol inhibits the reaction [Kainic Acid results in increased apoptotic chromosome condensation], in Spinal Cord, Cells, Cultured (PMID 26947011)
- 1-(2-(3-(4-methoxyphenyl)propoxy)-4-methoxyphenylethyl)-1H-imidazole promotes the reaction [Propofol results in increased apoptotic process], in Cerebral Cortex (PMID 36640868)
- calpeptin inhibits the reaction [Propofol results in increased apoptotic process], in Cerebral Cortex (PMID 36640868)
- HMOX1 protein affects the reaction [Propofol inhibits the reaction [Glucose results in increased apoptotic process]], in Heart, Myoblasts, Cell Line (PMID 24810525)
- hyperforin inhibits the reaction [Propofol results in increased apoptotic process], in Cerebral Cortex (PMID 36640868)
- NUFIP1 protein inhibits the reaction [Propofol results in increased apoptotic process], in Hippocampus (PMID 38599287)
- Propofol inhibits the reaction [Glucose results in increased apoptotic process], in Myocytes, Cardiac, Cells, Cultured (PMID 24810525)
- Propofol inhibits the reaction [Glucose results in increased apoptotic process], in Heart, Myoblasts, Cell Line (PMID 24810525)
- Propofol inhibits the reaction [Hydrogen Peroxide results in increased apoptotic process], in PC12 Cells (PMID 17640472)
- Propofol inhibits the reaction [Hydrogen Peroxide results in increased apoptotic process], in Cell Line, Myocardium (PMID 19703415)
- Propofol inhibits the reaction [tert-Butylhydroperoxide results in increased apoptotic process], in Cells, Cultured, Astrocytes (PMID 20065498)
- Propofol results in increased apoptotic process, in Cerebral Cortex (PMID 36640868)
- Propofol results in increased apoptotic process, in Hippocampus (PMID 38599287)
- STAT3 protein affects the reaction [Propofol inhibits the reaction [Glucose results in increased apoptotic process]], in Heart, Myoblasts, Cell Line (PMID 24810525)
- Wortmannin inhibits the reaction [Propofol inhibits the reaction [Hydrogen Peroxide results in increased apoptotic process]], in Cell Line, Myocardium (PMID 19703415)
- zinc protoporphyrin inhibits the reaction [Propofol inhibits the reaction [Glucose results in increased apoptotic process]], in Myocytes, Cardiac, Cells, Cultured (PMID 24810525)
- calpeptin inhibits the reaction [[Propofol results in increased calcium-dependent cysteine-type endopeptidase activity] which results in increased degradation of SPTAN1 protein], in Cerebral Cortex (PMID 36640868)
- Propofol results in increased calcium-dependent cysteine-type endopeptidase activity, in Cerebral Cortex (PMID 36640868)
- [Propofol results in increased calcium-dependent cysteine-type endopeptidase activity] which results in increased degradation of SPTAN1 protein, in Cerebral Cortex (PMID 36640868)
- Propofol results in decreased evoked neurotransmitter secretion, in PC12 Cells (PMID 29320738)
- Propofol results in decreased evoked neurotransmitter secretion, in Cerebral Cortex, Neurons, Cells, Cultured (PMID 29320738)
- Propofol results in decreased exocytosis, in PC12 Cells (PMID 29320738)
- Propofol results in decreased exocytosis, in Cerebral Cortex, Neurons, Cells, Cultured (PMID 29320738)
- STX1A protein modified form inhibits the reaction [Propofol results in decreased exocytosis], in PC12 Cells (PMID 29320738)
- Bicuculline inhibits the reaction [Propofol results in increased inhibitory postsynaptic potential], in Solitary Nucleus, Neurons (PMID 19559683)
- Furosemide inhibits the reaction [Propofol results in increased inhibitory postsynaptic potential], in Solitary Nucleus, Neurons (PMID 19559683)
- gabazine inhibits the reaction [Propofol results in increased inhibitory postsynaptic potential], in Solitary Nucleus, Neurons (PMID 19559683)
- Propofol results in increased inhibitory postsynaptic potential, in CA1 Region, Hippocampal, Interneurons (PMID 15140905)
- Propofol results in increased inhibitory postsynaptic potential, in CA1 Region, Hippocampal, Pyramidal Cells (PMID 15140905)
- Propofol results in increased inhibitory postsynaptic potential, in Solitary Nucleus, Neurons (PMID 19559683)
- 1-(2-(3-(4-methoxyphenyl)propoxy)-4-methoxyphenylethyl)-1H-imidazole promotes the reaction [Propofol affects learning] (PMID 36640868)
- hyperforin inhibits the reaction [Propofol affects learning] (PMID 36640868)
- NUFIP1 protein affects the reaction [Propofol affects learning] (PMID 38599287)
- Propofol affects learning (PMID 36640868, 38599287)
- 3-(3-chloro-4-hydroxyphenylamino)-4-(4-nitrophenyl)-1H-pyrrole-2,5-dione inhibits the reaction [Propofol results in decreased learning or memory], in Hippocampus (PMID 31187143)
- Dexmedetomidine inhibits the reaction [Propofol results in decreased learning or memory], in Hippocampus (PMID 31187143)
- Propofol results in decreased learning or memory, in Hippocampus (PMID 31187143)
- Roscovitine inhibits the reaction [Propofol results in decreased learning or memory], in Hippocampus (PMID 31187143)
- NUFIP1 protein inhibits the reaction [Propofol results in increased leukocyte migration involved in inflammatory response], in Hippocampus (PMID 38599287)
- Propofol results in increased leukocyte migration involved in inflammatory response, in Hippocampus (PMID 38599287)
- Propofol affects maintenance of protein location in plasma membrane, in PC12 Cells (PMID 29320738)
- Propofol inhibits the reaction [Hydrogen Peroxide results in increased MAPK cascade], in PC12 Cells (PMID 17640472)
- Propofol inhibits the reaction [[ferrous sulfate co-treated with Ascorbic Acid] results in increased membrane lipid catabolic process], in Brain (PMID 9806698)
- Propofol inhibits the reaction [[ferrous sulfate co-treated with Ascorbic Acid] results in increased membrane lipid catabolic process], in Liver (PMID 9806698)
- Propofol inhibits the reaction [[ferrous sulfate co-treated with Ascorbic Acid] results in increased membrane lipid catabolic process], in Kidney (PMID 9806698)
- Propofol inhibits the reaction [[ferrous sulfate co-treated with Ascorbic Acid] results in increased membrane lipid catabolic process], in Lung (PMID 9806698)
- Propofol inhibits the reaction [[ferrous sulfate co-treated with Ascorbic Acid] results in increased membrane lipid catabolic process], in Heart (PMID 9806698)
- Propofol inhibits the reaction [[ferrous sulfate co-treated with Ascorbic Acid] results in increased membrane lipid catabolic process], in Aorta (PMID 9806698)
- Propofol results in decreased membrane lipid catabolic process, in Brain (PMID 14707428)
- 1-(2-(3-(4-methoxyphenyl)propoxy)-4-methoxyphenylethyl)-1H-imidazole promotes the reaction [Propofol affects memory] (PMID 36640868)
- hyperforin inhibits the reaction [Propofol affects memory] (PMID 36640868)
- NUFIP1 protein affects the reaction [Propofol affects memory] (PMID 38599287)
- Propofol affects memory (PMID 36640868, 38599287)
- 3-(3-chloro-4-hydroxyphenylamino)-4-(4-nitrophenyl)-1H-pyrrole-2,5-dione inhibits the reaction [Propofol results in increased negative regulation of cell population proliferation], in Dentate Gyrus, Neurons (PMID 31187143)
- Dexmedetomidine inhibits the reaction [Propofol results in increased negative regulation of cell population proliferation], in Dentate Gyrus, Neurons (PMID 31187143)
- PEA15 protein inhibits the reaction [Propofol results in increased negative regulation of cell population proliferation], in Brain, Hippocampus, Neurons (PMID 31257496)
- Propofol results in increased negative regulation of cell population proliferation, in Dentate Gyrus, Neurons (PMID 31187143)
- Propofol results in increased negative regulation of cell population proliferation, in Brain, Hippocampus, Neurons (PMID 31257496)
- Roscovitine inhibits the reaction [Propofol results in increased negative regulation of cell population proliferation], in Dentate Gyrus, Neurons (PMID 31187143)
- Propofol results in increased negative regulation of heart rate, in Heart (PMID 27495954)
- Propofol results in increased negative regulation of transmission of nerve impulse, in Dentate Gyrus, Neurons (PMID 10910497)
- Propofol results in increased positive regulation of AMPA receptor activity, in Neuroglia, Cell Line, Tumor (PMID 28663055)
- MIR665 mRNA promotes the reaction [Propofol results in increased positive regulation of apoptotic process], in Hippocampus, Astrocytes, Cells, Cultured (PMID 26254736)
- PEA15 protein inhibits the reaction [Propofol results in increased positive regulation of apoptotic process], in Brain, Hippocampus, Neurons (PMID 31257496)
- Propofol affects positive regulation of apoptotic process, in Liver, Hepatocytes (PMID 23353162)
- Propofol results in increased positive regulation of apoptotic process, in Hippocampus, Astrocytes, Cells, Cultured (PMID 26254736)
- Propofol results in increased positive regulation of apoptotic process, in Brain, Hippocampus, Neurons (PMID 31257496)
- [Resveratrol co-treated with Propofol] affects positive regulation of apoptotic process, in Liver, Hepatocytes (PMID 23353162)
- [N-(2-(4-bromocinnamylamino)ethyl)-5-isoquinolinesulfonamide results in decreased positive regulation of cardiac muscle contraction] which results in decreased susceptibility to Propofol, in Heart (PMID 27495954)
- Propofol results in decreased positive regulation of cardiac muscle contraction, in Heart (PMID 27495954)
- PEA15 protein inhibits the reaction [Propofol results in increased positive regulation of cell death], in Brain, Hippocampus, Neurons (PMID 31257496)
- Propofol results in increased positive regulation of cell death, in Brain, Hippocampus, Neurons (PMID 31257496)
- Acetylcysteine inhibits the reaction [Propofol results in decreased positive regulation of cell migration], in Neuroglia, Cell Line, Tumor (PMID 28663055)
- Propofol results in decreased positive regulation of cell migration, in Neuroglia, Cell Line, Tumor (PMID 28663055)
- Acetylcysteine inhibits the reaction [Propofol results in decreased positive regulation of cell population proliferation], in Neuroglia, Cell Line, Tumor (PMID 28663055)
- Propofol results in decreased positive regulation of cell population proliferation, in Neuroglia, Cell Line, Tumor (PMID 28663055)
- Acetylcysteine inhibits the reaction [Propofol results in decreased positive regulation of glutamate secretion], in Neuroglia, Cell Line, Tumor (PMID 28663055)
- Propofol results in decreased positive regulation of glutamate secretion, in Neuroglia, Cell Line, Tumor (PMID 28663055)
- 3-(3-chloro-4-hydroxyphenylamino)-4-(4-nitrophenyl)-1H-pyrrole-2,5-dione inhibits the reaction [Propofol results in increased positive regulation of hippocampal neuron apoptotic process], in Hippocampus, Neurons, Astrocytes (PMID 31187143)
- Dexmedetomidine inhibits the reaction [Propofol results in increased positive regulation of hippocampal neuron apoptotic process], in Hippocampus, Neurons, Astrocytes (PMID 31187143)
- Propofol results in increased positive regulation of hippocampal neuron apoptotic process, in Hippocampus, Neurons, Astrocytes (PMID 31187143)
- Roscovitine inhibits the reaction [Propofol results in increased positive regulation of hippocampal neuron apoptotic process], in Hippocampus, Neurons, Astrocytes (PMID 31187143)
- HMOX1 protein affects the reaction [Propofol inhibits the reaction [Glucose results in increased reactive oxygen species metabolic process]], in Heart, Myoblasts, Cell Line (PMID 24810525)
- Propofol inhibits the reaction [Glucose results in increased reactive oxygen species metabolic process], in Myocytes, Cardiac, Cells, Cultured (PMID 24810525)
- Propofol inhibits the reaction [Glucose results in increased reactive oxygen species metabolic process], in Heart, Myoblasts, Cell Line (PMID 24810525)
- STAT3 protein affects the reaction [Propofol inhibits the reaction [Glucose results in increased reactive oxygen species metabolic process]], in Heart, Myoblasts, Cell Line (PMID 24810525)
- Bicuculline inhibits the reaction [Propofol results in decreased regulation of membrane potential], in Spinal Nerve Roots, Motor Neurons (PMID 15281502)
- Propofol results in decreased regulation of membrane potential, in Spinal Nerve Roots, Motor Neurons (PMID 15281502)
- [Propofol co-treated with Acetylcysteine] results in decreased response to oxidative stress, in Intestines (PMID 18797686)
- Propofol inhibits the reaction [Halothane results in increased response to oxidative stress], in Liver (PMID 16965849)
- NUFIP1 protein inhibits the reaction [Propofol affects righting reflex] (PMID 38599287)
- Propofol affects righting reflex (PMID 38599287)
- Propofol inhibits the reaction [Glucose results in decreased superoxide dismutase activity], in Myocytes, Cardiac, Cells, Cultured (PMID 24810525)
- zinc protoporphyrin inhibits the reaction [Propofol inhibits the reaction [Glucose results in decreased superoxide dismutase activity]], in Myocytes, Cardiac, Cells, Cultured (PMID 24810525)
- Glyburide inhibits the reaction [Propofol results in decreased vasoconstriction], in Aorta, Muscle, Smooth, Vascular (PMID 21261577)
- Indomethacin inhibits the reaction [Propofol results in increased vasoconstriction], in Lung (PMID 17179254)
- [Monocrotaline co-treated with bisindolylmaleimide I] inhibits the reaction [Propofol results in increased vasoconstriction], in Lung (PMID 17179254)
- [Monocrotaline co-treated with calphostin C] inhibits the reaction [Propofol results in increased vasoconstriction], in Lung (PMID 17179254)
- [Monocrotaline co-treated with Phenylephrine co-treated with Propofol] results in increased vasoconstriction, in Lung (PMID 17179254)
- [Propofol co-treated with Phenylephrine] results in increased vasoconstriction, in Lung (PMID 17179254)
- Propofol inhibits the reaction [Phorbol 12,13-Dibutyrate results in increased vasoconstriction], in Aorta, Muscle, Smooth, Vascular (PMID 16987344)
- Propofol results in decreased vasoconstriction, in Aorta, Muscle, Smooth, Vascular (PMID 21261577)
- [Indomethacin co-treated with Thiopental] inhibits the reaction [Propofol results in increased vasodilation], in Arteries (PMID 1443750)
- Propofol results in increased vasodilation, in Aorta (PMID 1443750)
- Propofol results in increased vasodilation, in Pulmonary Artery (PMID 1443750)
